Pathway: 7-cyano-7-deazaguanine biosynthesis
Organism: Haloarcula marismortui (strain ATCC 43049 / DSM 3752 / JCM 8966 / VKM B-1809) (Halobacterium marismortui)

Class: Purine metabolism

Member: 7-cyano-7-deazaguanine synthase, gene queC (rrnAC2163), UniProt Q5V0E6, EC 6.3.4.20
  7-carboxy-7-carbaguanine + NH4(+) + 2 ATP => 7-cyano-7-carbaguanine + 2 AMP + 2 diphosphate + 2 H(+) [RHEA:27982]
  7-carboxy-7-carbaguanine + ATP + H(+) => 7-carboxyadenylyl-7-carbaguanine + diphosphate [RHEA:85175]
  7-carboxyadenylyl-7-carbaguanine + NH4(+) => 7-amido-7-carbaguanine + AMP + 2 H(+) [RHEA:85179]
  7-amido-7-carbaguanine + ATP => 7-iminomethyladenylyl-7-carbaguanine + diphosphate [RHEA:85183]
  7-iminomethyladenylyl-7-carbaguanine => 7-cyano-7-carbaguanine + AMP + H(+) [RHEA:85187]
  Cofactors: Zn(2+)
  Evidence for the pathway: by sequence model
